Pathway: glycogen biosynthesis
Organism: Ralstonia nicotianae (strain ATCC BAA-1114 / GMI1000) (Ralstonia solanacearum)

Class: Glycan biosynthesis

Member: Glycogen synthase, gene glgA (RSp0242), UniProt Q8XT73, EC 2.4.1.21
  [(1->4)-alpha-D-glucosyl](n) + ADP-alpha-D-glucose = [(1->4)-alpha-D-glucosyl](n+1) + ADP + H(+) [RHEA:18189]
  Function: Synthesizes alpha-1,4-glucan chains using ADP-glucose.
  Evidence for the pathway: by sequence model
Member: 1,4-alpha-glucan branching enzyme GlgB, gene glgB (RSp0239), UniProt Q8XT76, EC 2.4.1.18
  Transfers a segment of a (1->4)-alpha-D-glucan chain to a primary hydroxy group in a similar glucan chain.
  Function: Catalyzes the formation of the alpha-1,6-glucosidic linkages in glycogen by scission of a 1,4-alpha-linked oligosaccharide from growing alpha-1,4-glucan chains and the subsequent attachment of the oligosaccharide to the alpha-1,6 position.
  Evidence for the pathway: by sequence model
